DL-Glutamate (cpd19002) in ModelSEED biochemistry

formula C5H8NO4, charge -1, mass 147.0; SMILES [NH3+]C(CCC(=O)[O-])C(=O)[O-]; InChIKey WHUUTDBJXJRKMK-UHFFFAOYSA-M

Synonyms: 2-Aminoglutaric acid; DL-Glutaminic acid; Glutamic acid

KEGG C00302

Formed in:
- 2-Oxoglutarate + L-Cysteine <=> Mercaptopyruvate + DL-Glutamate (rxn15090, EC 2.6.1.1)
- 2-Oxoglutarate + L-Cysteate <=> 3-Sulfopyruvate + DL-Glutamate (rxn31662, EC 2.6.1.1)
- 2-Oxoglutarate + 3-Sulfinoalanine <=> 3-Sulfinopyruvate + DL-Glutamate (rxn31663, EC 2.6.1.1)
- H2O + Leukotriene C4 <=> LTD4 + DL-Glutamate (rxn31675, EC 2.3.2.2)
- DL-Glutamate [inside] <=> DL-Glutamate [outside] (rxn33640)
Consumed in:
- H+ + L-3-Cyanoalanine + DL-Glutamate <=> H2O + CO2 + gamma-Glutamyl-3-aminopropiononitrile (rxn31443)
- NH3 + DL-Glutamate => 2 H2O + H+ + 4-Amino-4-cyanobutanoic acid (rxn39313)